Organism: Homo sapiens

Receptors in cell-cell communication lists:
VSIG8 (V-set and immunoglobulin domain-containing protein 8): listed by Cellinker (via LIANA), NicheNet v2

Ligand: LVRN
Protein name: Aminopeptidase Q